Kinase: Cdk3
Species: Rattus norvegicus
Database: PhosphoSitePlus kinase-substrate dataset
Notation: residue and position, then seven residues on each side, with modifiable residues in lower case

Substrates (1):
- Cebpb (CCAAT/enhancer binding protein beta): T189 SSSsPPGtPSPADAK (in vitro, human kinase)
